The OmpG Porin (OmpG) Family (TC 1.B.21)
========================================

Transporter Classification Database family. Class 1: Channels/Pores; subclass 1.B: β-Barrel Porins. Superfamily: Outer Membrane Pore-forming Protein I (OMPP-I) Superfamily.

The OmpG family consists of two distantly related functionally characterized E. coli proteins, OmpG and OmpL. The OmpG channel appears to be much larger than the E. coli OmpC or OmpF channels (estimated limited diameter of about 2 nm) (Fajardo et al., 1998). The channel lacks solute specificity, and a folding model suggests a 16-stranded β-barrel porin lacking the large external loop, L3, that constricts the pores in other porins. However, Liang and Tamm (2007) found a 14-stranded β-barrel based on NMR analyses. OmpG has been reconstituted in planar bilayers where it exhibits uniform sized channels. Results suggested that OmpG forms a monomeric rather than the usual trimeric porin (Conlan et al., 2000). The pH-gating conformations of the beta-barrel have been solved. When the pH changes from neutral to acidic, the flexible extracellular loop L6 folds into and closes the OmpG pore (Damaghi et al. 2010).

Voltage-induced closure occurred in a single step, and channel block by Gd3+ lacked cooperativity seen with trimeric porin OmpF. Incorporation of OmpG into lipid membranes revealing protein-lipid interactions and β-barrel orientation, as studied by Anbazhagan et al. (2008). OmpG has been intensively studied using physical approaches, providing data on its possible structure and biogenesis (Damaghi et al., 2010; Korkmaz-Ozkan et al., 2010). Refolding pathways of the sequential β-hairpins and kinetics of OmpG folding have been reported (Damaghi et al., 2011). By replacing β1-β6 strands of OmpF that lack sequence motifs that predominantly interact with the cell membrane and appear in more than 75% of transmembrane strands, with β1-β6 strands of OmpG enriched with these motifs and computational verification of increased stability of its transmembrane section, Lin et al. 2017 engineered a novel βMP called OmpGF.

OmpL has been purified and reconstituted. It allowed diffusion of small solutes including sugars (Dartigalongue et al., 2000). Contrary to an earlier report, it does not influence Dsb-mediated redox potential in the periplasm (Sardesai et al., 2003). The OmpG family is related to the Cyclodextrin Porin (CDP; 1.B.26) and the Oligogalacturonate Porin (KdgM; 1.B.35) families (Condemine et al., 2005).

β-barrel porins have potential as nanosensors for single-molecule detection. However, they have inflexible biophysical properties and are limited in their pore geometry, hindering their applications in sensing molecules of different sizes and properties. By replacing beta1-beta6 strands of the protein OmpF that lack these motifs with beta1-beta6 strands of OmpG enriched with these motifs and computational verification of increased stability of its transmembrane region, Lin et al. 2017 engineered a novel porin called OmpGF. OmpGF forms a monomer with a stable transmembrane region. It can refold in vitro with a predominant beta-sheet structure, as confirmed by circular dichroism. Evidence of OmpGF membrane insertion was provided by intrinsic tryptophan fluorescence spectroscopy, and its pore-forming property was determined by a dye-leakage assay. Single-channel conductance measurements confirmed that OmpGF function as a monomer and exhibits increased conductance relative to OmpG or OmpF (Lin et al. 2017).

OmpG of E. coli is a robust, monomeric, transmembrane β-barrel without ion selectivity. Kahlstatt et al. 2018 presented a photocaged diethylaminocoumarin (DEACM) hybrid of OmpG. Blockage of the pore by DEACM was confirmed by measuring the reduced conductivity. An optimal effect was obtained when two bulky butyl-substituted coumarin cages were attached on the inside of the pore. Irradiation at 385 nm removed the photocages, leading to a restoration of channel conductivity (Kahlstatt et al. 2018).